imidazolonepropionase
EC 3.5.2.7
Class: Hydrolases > Acting on carbon-nitrogen bonds, other than peptide bonds > In cyclic amides
Systematic name: 3-(5-oxo-4,5-dihydro-3H-imidazol-4-yl)propanoate amidohydrolase
Also called: 4(5)-imidazolone-5(4)-propionic acid hydrolase; imidazolone propionic acid hydrolase

[Reaction]
- (S)-3-(5-oxo-4,5-dihydro-3H-imidazol-4-yl)propanoate + H2O = N-formimidoyl-L-glutamate + H+

[Reactions in KEGG]
- 4-Imidazolone-5-propanoate + H2O <=> N-Formimino-L-glutamate (R02288)

[Substrates]
- (S)-3-(5-oxo-4,5-dihydro-3H-imidazol-4-yl)propanoate; H2O

[Products]
- N-formimidoyl-L-glutamate; H+

[Pathways]
- Histidine metabolism (map00340)
- Metabolic pathways (map01100)

[Orthologs]
- imidazolonepropionase (hutI, AMDHD1, K01468): human AMDHD1

[History]
- EC 3.5.2.7 created 1965, modified 2001

[References]
- RAO DR and GREENBERG DM. Studies on the enzymic decomposition of urocanic acid. IV. Purification and properties of 4(5)-imidazolone-5(4)-propionic acid hydrolase. J Biol Chem 236:1758-63 (1961) PMID:13739526
- SNYDER SH et al. The mammalian metabolism of L-histidine. IV. Purification and properties of imidazolone propionic acid hydrolase. J Biol Chem 236:2996-8 (1961) PMID:13914653
